Curated chemical-gene interactions, Comparative Toxicogenomics Database
Organism: Mus musculus

The compound binds to protein mutant form:
- Ache (PMID 18657802)

Interactions in context:
- the compound binds to and results in decreased activity of ACHE protein (PMID 18657802)

Compound: m-(N,N,N-trimethylammonio)trifluoroacetophenone (MeSH C111602)
